Acetaminophen (part 2 of 20)
Mus musculus, Comparative Toxicogenomics Database, MeSH D000082

- Rad51b, Rad52, Rae1, Raf1, Rai14, Ralgapa1, Ralgds, Ralgps2, Ranbp10, Ranbp6, Ranbp9, Rangrf, Rap2b, Rap2c, Rapgef1, Rapgef2, Rapgef3, Rarb, Rarres1, Rarres2, Rars1, Rasa2, Rasa3, Rasa4, Rasd1, Rasd2, Rasgrf1, Rasgrp2, Rasip1, Rasl10b, Rasl2-9, Rassf1, Rassf2, Rassf3, Rassf6, Rassf7, Rassf8, Raver1, Rbbp4, Rbbp7, Rbbp8, Rbfox2, Rbks, Rbm10, Rbm12, Mak16, Rbm14, Rbm15b, Rbm17, Rbm18, Rbm19, Rbm22, Rbm25, Rbm28, Rbm3, Rbm33, Rbm38, Rbm4, Rbm6, Rbm8a, Rbms1, Rbmx, Rbmxl1, Rbx1, Rcan1, Rcn1, Rcan2, Rcbtb2, Rcc1l, Rcc2, Rcl1, Rcn2, Rcn3, Rcor1, Rcor2, Rcsd1, Rdh10, Rdh11, Rdh14, Rdh16, Rdh5, Rdh7, Rdh9, Rdm1, Rdx, Rec8, Recql, Reep1, Reep2, Reep3, Reep4, Reep6, Reg3a, Rel, Rela, Relb, Rell1, Reln, Renbp, Reps1, Rer1, Rerg, Rest, Retreg1, Retreg3, Rfc1, Slc19a1, Rfc5, Rffl, Rfx1, Rfx4, Rfx7, Rfxank, Rfxap, Rgl1, Rgl2, Rgn, Rgs1, Rgs10, Rgs11, Rgs12, Rgs18, Rgs2, Rgs3, Rgs5, Rhbdd2, Rhbdd3, Rhbdf2, Rhbdl1, Rhbdl3, Rhbg, Rheb, Rhebl1, Rhob, Rhoc, Rhod, Rhoh, Rhoj, Rhoq, Rhot2, Rhou, Rhov, Rhox5, Rhpn2, Ric8a, Rilpl1, Rin1, Rin3, Rinl, Rint1, Riok3, Riox2 (PMID 17562736)
- Ripk3, Rit1, Rlf, Rmi1, Rmnd1, Rmnd5a, Rnase10, Rnase2a, Rnase4, Rnaseh2a, Rnaset2b, Rnd1, Rnd3, Rnf10, Rnf11, Rnf125, Rnf126, Rnf13, Rnf135, Rnf138, Rnf139, Rnf14, Rnf141, Rnf145, Rnf148, Rnf151, Rnf152, Rnf167, Rnf181, Rnf186, Rnf187, Rnf19a, Rnf19b, Rnf2, Rnf20, Rnf24, Rnf25, Rnf32, Rnf34, Rnf4, Rnf40, Rnf41, Rnf43, Rnf44, Rnf6, Rngtt, Rnh1, Rnmt, Rnpep, Rnps1, Rnu11, Robo1, Rock2, Rogdi, Rom1, Ropn1l, Rorc, Rp2, Rpa1, Rpa2, Rpa3, Rpain, Rpap3, Rpe, Rpf1, Rpgrip1, Rph3al, Rpl10a, Rpl11, Rpl12, Rpl13, Rpl13a, Rpl15, Rpl18, Rpl18a, Rpl19, Rpl21, Rpl22, Rpl22l1, Rpl23a, Rpl24, Rpl26, Rpl27, Rpl27a, Rpl28, Rpl3, Rpl30, Rpl32, Rpl34, Rpl35, Rpl36, Rpl36a, Rpl36al, Rpl37a, Rpl38, Rpl39, Rpl5, Rpl6, Rpl7a, Rpl7l1, Rpl8, Rpl9, Rplp0, Rplp1, Rpn1, Rpp21, Rpp30, Rpp38, Rprd1b, Rps12, Rps13, Rps14, Rps16, Rps17, Rps18, Rps19, Rps19bp1, Rps2, Rps20, Rps21, Rps23, Rps24, Rps25, Rps27, Rps28, Rps29, Rps3, Rps3a1, Rps4x, Rps5, Rps6, Rps6ka1, Rps6ka2, Rps6ka3, Rps6ka4, Rps6kl1, Rps7, Rps8, Rps9, Rpsa, Rpusd4, Rragc, Rragd, Rras, Rras2, Rrbp1, Rrm1, Rrp1b, Rrp7a, Rrp9, Rrs1 (PMID 17562736)
- Rsbn1l, Rsl1d1, Rsph6a, Rspry1, Rsrc1, Rsrc2, Rsrp1, Rtca, Rtcb, Rtf1, Rtkn, Rtl8a, Rtn4, Rtn4r, Rtn4rl1, Rtp1, Rtp3, Rufy3, Runx1, Runx3, Rusc1, Rusc2, Ruvbl1, Ruvbl2, Rwdd2b, Rwdd4a, Rxfp2, Rxrg, Rxylt1, Rybp, Ryr1, Ryr2, S100a1, S100a10, S100a11, S100a13, S100a4, S100a6, S100a8, S100a9, S1pr1, S1pr5, Saa1, Saa2, Saa4, Sac3d1, Sae1, Samd4, Samsn1, Sap18, Sap30bp, Sap30l, Sar1a, Saraf, Sardh, Sars1, Sart1, Sart3, Sash3, Sass6, Sat1, Sat2, Slc38a2, Sav1, Sbds, Sds, Sbf1, Sbk1, Sbno1, Scaf11, Scaf8, Scamp4, Scara3, Scara5, Scarb2, Sccpdh, Scd2, Scd3, Scfd1, Scfd2, Scgb3a2, Scn1b, Scnm1, Scnn1a, Scoc, Scpep1, Scrib, Scrn3, Scrt2, Scyl3, Sdad1, Sdc2, Sdc4, Sdcbp, Sdcbp2, Sdf2l1, Sdhb, Sdhc, Sdhd, Sdr9c7, Sdsl, Sec11a, Sec11c, Sec13, Sec14l2, Sec14l3, Sec14l4, Sec22a, Sec22b, Sec23b, Sec23ip, Sec24c, Sec24d, Sec31a, Sec61b, Sec61g, Seh1l, Selenbp2, Selenoi, Selenom, Selenos, Selp, Selplg, Sem1, Sema3e, Sema3f, Sema4c, Sema4d, Sema4g, Sema6a, Sema6b, Sema6d, Senp3, Senp5, Senp7, Senp8, Sephs1, Sephs2, Sepsecs, Septin11, Septin2, Septin4, Septin5, Septin9, Serbp1, Sergef, Serinc3, Serinc5, Serp1, Serpina10, Serpina3c, Serpina3g (PMID 17562736)
- Serpina3k, Serpina6, Serpina7, Serpina9, Serpinb1a, Serpinb2, Serpinb6a, Serpinb6c, Spic, Serpinb9c, Serpinb9d, Serpind1, Serpine1, Serpinf1, Serping1, Serpinh1, Sertad1, Sertad2, Sertad4, Sesn1, Sesn2, Sesn3, Sestd1, Setd1a, Setd2, Setd3, Setd7, Setdb2, Setx, Sf1, Sf3a1, Sf3b3, Sf3b4, Sfmbt2, Sfpq, Sfrp5, Sft2d1, Sfxn2, Sfxn3, Sfxn5, Sgce, Sgk1, Sgk2, Sgms1, Sgms2, Sh3bgrl3, Sh3bp1, Sh3bp2, Sh3bp5, Sh3gl1, Sh3glb2, Sh3pxd2b, Sh3tc1, Sh3yl1, Shh, Shisa5, Shmt1, Shmt2, Shoc2, Shpk, Shroom1, Shroom3, Shroom4, Siae, Sidt1, Sidt2, Sigirr, Sik1, Sil1, Sin3a, Sinhcaf, Sipa1, Sirpb1a, Sirt1, Sirt3, Sirt4, Sirt5, Sirt7, Six5, Skap2, Ski, Skic8, Skil, Skint9, Slamf8, Slamf9, Slbp, Slc10a1, Slc10a2, Slc10a3, Slc10a4, Slc10a6, Slc11a1, Slc12a2, Slc12a4, Slc12a7, Slc12a9, Slc13a2, Slc13a3, Slc14a2, Slc15a3, Slc15a4, Slc16a1, Slc16a10, Slc16a11, Slc16a12, Slc16a13, Slc16a2, Slc16a3, Slc16a6, Slc16a7, Slc17a1, Slc17a2, Slc17a3, Slc17a4, Slc17a5, Slc17a8, Slc19a3, Slc1a2, Slc1a5, Slc20a1, Slc20a2, Slc22a1, Slc22a13, Slc22a17, Slc67a1, Slc22a21, Slc22a23, Slc22a3, Slc22a4, Slc22a5, Slc22a7, Slc22a8, Slc23a1, Slc23a2, Slc25a11, Slc25a12, Slc25a13, Slc25a16, Slc25a19, Slc25a22, Slc25a23, Slc25a24, Slc25a25, Slc25a29, Slc25a3, Slc25a30, Slc25a32, Slc25a33, Slc25a34, Slc25a36 (PMID 17562736)
- Slc25a44, Slc25a45, Slc26a1, Slc26a11, Slc26a2, Slc26a4, Slc27a1, Slc27a5, Slc29a1, Slc29a4, Slc2a1, Slc2a2, Slc2a5, Slc2a9, Slc30a1, Slc30a4, Slc30a5, Slc30a6, Slc30a8, Slc31a1, Slc35a3, Slc35a4, Slc35a5, Slc35b1, Slc35b2, Slc35c1, Slc35h1, Slc35d1, Slc35e4, Slc35f3, Slc35f4, Slc35f5, Slc35g3, Slc36a1, Slc37a1, Slc37a3, Slc37a4, Slc38a10, Slc38a3, Slc39a1, Slc39a13, Slc39a14, Slc39a2, Slc39a6, Slc39a7, Slc39a9, Slc3a1, Slc3a2, Slc41a1, Slc41a2, Slc41a3, Slc43a1, Slc43a3, Slc44a1, Slc45a3, Slc46a1, Slc46a3, Slc47a1, Slc49a3, Slc4a1ap, Slc4a4, Slc4a7, Slc4a8, Slc4a9, Slc50a1, Slc52a2, Slc5a10, Slc5a11, Slc5a3, Slc5a6, Slc66a1, Slc66a2, Slc6a12, Slc6a13, Slc6a14, Slc6a19, Slc6a6, Slc6a8, Slc6a9, Slc7a11, Slc7a5, Slc7a6, Slc7a6os, Slc7a7, Slc8b1, Slco1a1, Slco1a4, Slco1b2, Slco2a1, Slco2b1, Slco3a1, Slco4a1, Slfn2, Slfn3, Slfn4, Slfn9, Slfnl1, Slitrk2, Slk, Sln, Slx1b, Slx4, Smad1, Smad3, Smap2, Smarca2, Smarcal1, Smarcb1, Smarcc1, Smarcd2, Smg5, Smgc, Smn1, Smndc1, Smo, Smox, Smpd1, Smpd3, Smpdl3a, Sms, Smtn, Smyd1, Smyd2, Smyd3, Smyd4, Smyd5, Snai1, Snapc2, Snapc4, Snapc5, Snapin, Sncb, Snd1, Snhg11, Snip1, Snord22, Snph, Snrk, Snrnp70, Snrpa, Snrpb, Snrpc, Snrpd1, Snrpe, Snrpf, Snrpg, Snta1, Sntg2, Snx1, Snx10, Snx13 (PMID 17562736)
- Snx17, Snx18, Snx19, Snx20, Snx22, Snx24, Snx27, Snx5, Snx6, Snx7, Snx9, Soat1, Socs1, Socs3, Socs6, Socs7, Sod1, Sod2, Son, Sorbs3, Sord, Sorl1, Sort1, Sost, Sowahb, Sox17, Sox19, Sox21, Sox5, Sox6, Sox7, Sox9, Sp1, Sp5, Spaca3, Spam1, Sparc, Spart, Spata17, Spata2l, Spata3, Spc24, Spcs1, Spcs2, Spcs3, Specc1, Specc1l, Spef1, Speg, Spg11, Spg21, Sphk1, Spi1, Spin1, Spink5, Spint1, Spire1, Spire2, Spns1, Spns2, Spon1, Spon2, Spopl, Spp1, Spp2, Sppl3, Spred1, Spred2, Sprr1a, Sprr2e, Sprr2g, Sprr2k, Spry2, Spryd4, Spsb2, Spsb3, Sptan1, Sptbn1, Sptbn2, Sptbn4, Sptlc2, Spty2d1, Sqle, Sra1, Srcin1, Srd5a3, Srebf1, Srek1ip1, Srf, Srfbp1, Srgn, Srm, Srp19, Srp54a, Srp68, Srprb, Srr, Srrd, Srsf1, Srsf11, Srsf2, Srsf3, Srsf5, Srsf7, Srsf9, Srxn1, Ss18, Ss18l2, Ssbp1, Ssbp3, Ssbp4, Ssc4d, Ssh2, Ssh3, Ssr1, Ssr3, Ssrp1, Sst, Sstr4, Ssx2ip, St3gal1, St3gal4, St3gal5, St6galnac3, St8sia3, St8sia4, Stab1, Stab2, Stam, Stambpl1, Stap1, Star, Stard13, Stard7, Stard8, Stat3, Stat5a, Steap1, Steap4, Stfa1, Stfa2, Stim2, Stimate, Sting1, Stk10, Stk11, Stk11ip, Stk16, Stk17b, Whr1 (PMID 17562736)
- Stk24, Stk25, Stk38, Stk39, Stk40, Stmn1, Stmn4, Stom, Stradb, Strap, Strc, Strn, Strn4, Sts, Stt3a, Stt3b, Stub1, Stx11, Stx12, Stx16, Stx18, Stx1a, Stx3, Stx4a, Stx5a, Stxbp3, Stxbp5, Stxbp6, Styx, Styxl2, Sucla2, Suclg2, Sucnr1, Sugp1, Sugt1, Sult1b1, Sult1c1, Sult1c2, Sult1e1, Sult3a1, Sult5a1, Sun2, Sun5, Suox, Supt5, Supt6, Surf1, Surf4, Surf6, Susd2, Susd3, Susd4, Syce2, Syde1, Syde2, Syf2, Syk, Syn1, Syncrip, Syngr3, Syngr4, Synj2bp, Synm, Synrg, Syt1, Syt10, Syt11, Syt12, Sytl4, Tab1, Tab2, Tab3, Tac1, Tac2, Tacc2, Taco1, Tada2a, Taf10, Taf12, Taf15, Taf1a, Taf1d, Taf5l, Taf7, Taf8, Taf9, Tafazzin, Tagap1, Tagln, Tagln2, Tal1, Tal2, Tanc1, Tapbpl, Tars1, Tars3, Tas1r2, Tas2r140, Tasor, Tat, Tatdn3, Tax1bp1, Tax1bp3, Tbc1d1, Tbc1d10a, Tbc1d10b, Tbc1d13, Tbc1d14, Tbc1d15, Tbc1d17, Tbc1d22a, Tbc1d7, Tbcb, Tbcc, Tbccd1, Tbce, Tbcel, Tbk1, Tbpl1, Tbrg1, Tbrg4, Tbx2, Tbxa2r, Tbxas1, Tcea1, Tcea3, Tceal6, Tceal9, Tcf12, Tcf20, Tcl1b2, Tcn2, Tcof1, Tcp11l1, Tcp11l2, Tcstv3, Tcstv7a, Tcta, Tctn2, Tdg, Tdrd3, Tdrd7, Tdrkh, Tead3, Tec, Tecr, Tecta, Tenm3, Tent2, Tep1 (PMID 17562736)
- Tes, Tesk2, Tet1, Tet3, Tex10, Tex101, Tex12, Tex19.1, Tex19.2, Tex261, Tfcp2, Tfcp2l1, Tfe3, Tfec, Tfg, Tfpi2, Tgds, Tgfb1i1, Tgfb3, Tgfbi, Tgfbr2, Tgif1, Tgm1, Tgm2, Tgm5, Tgoln2, Tha1, Thap11, Thap3, Thap4, Thap7, Thbd, Thnsl1, Thnsl2, Thoc2, Thop1, Thpo, Thra, Thrb, Thrsp, Thsd1, Thsd7b, Thumpd1, Thumpd3, Thyn1, Tia1, Tial1, Tiam2, Tigd2, Timd2, Timeless, Timm10b, Timm22, Timm9, Timp1, Timp3, Tinagl1, Tiparp, Tipin, Tjap1, Tjp1, Tjp2, Tjp3, Tk1, Tk2, Tkfc, Tkt, Tlcd1, Tlcd2, Tlcd4, Tle1, Tle2, Tle3, Tlk1, Tlk2, Tln1, Tln2, Tlnrd1, Tlr2, Tlr4, Tlr5, Tlr9, Tm2d2, Tm4sf1, Tm4sf4, Tm7sf2, Tmbim1, Tmc7, Tmcc1, Tmcc2, Tmco1, Tmco4, Tmed1, Tmed10, Tmed2, Tmed3, Tmed9, Tmem106b, Tmem108, Tmem11, Tmem115, Tmem119, Tmem120a, Tmem121, Tmem125, Tmem127, Tmem129, Tmem134, Tmem135, Tmem138, Tmem147, Tmem14a, Tmem14c, Tmem150a, Tmem158, Tmem161a, Tmem163, Tmem165, Tmem167, Tmem167b, Tmem170, Tmem175, Tmem176a, Tmem176b, Tmem177, Tmem179b, Tmem183a, Tmem184b, Tmem184c, Tmem186, Tmem19, Tmem214, Tmem25, Tmem254, Tmem259, Tmem270, Tmem33, Tmem37, Tmem40, Tmem41a, Tmem43, Tmem45a, Tmem51, Tmem52, Tmem53, Tmem59l, Tmem62, Tmem64, Tmem68, Tmem70 (PMID 17562736)
- Tmem71, Tmem79, Tmem86a, Tmem88, Tmem9, Tmem97, Tmem98, Tmie, Tmigd1, Tmlhe, Tmod1, Tmprss15, Tmprss2, Tmprss3, Tmprss4, Tmprss6, Tmprss7, Tmsb10, Tmsb4x, Tmt1a, Tmt1b, Tmtc2, Tmx2, Tnf, Tnfaip1, Tnfaip2, Tnfaip6, Tnfaip8, Tnfaip8l1, Tnfrsf11b, Tnfrsf12a, Tnfrsf19, Tnfrsf1a, Tnfrsf1b, Tnfrsf4, Tnfrsf9, Tnfsf12, Tnfsf13, Tnfsf14, Tnik, Tnip1, Tnip2, Tnk2, Cnot12, Tnks2, Tnmd, Tnnc1, Tnnt1, Tnpo1, Tnrc6a, Tnrc6b, Tns2, Tns4, Tob1, Tob2, Toe1, Tollip, Tomm20, Tomm34, Tomm40, Tomm70a, Top2a, Topbp1, Topors, Tor1aip1, Tor1b, Tor2a, Tor3a, Tox4, Tpcn1, Tpcn2, Tpd52, Tpd52l2, Tpi1, Tpk1, Tpm3, Tpm4, Tpmt, Tpp1, Tpp2, Tppp, Tpr, Tpsg1, Tpst1, Tpst2, Tpt1, TPTE2, Tra2a, Tra2b, Trabd, Tradd, Traf2, Ift54, Traf5, Traf6, Traf7, Trafd1, Trak2, Trappc2, Trappc4, Trappc6a, Trdmt1, Trem1, Trem2, Trem3, Treml4, Trex1, Trf, Trib1, Trib3, Trim10, Trim13, Trim16, Trim24, Trim25, Trim27, Trim28, Trim33, Trim34a, Trim36, Trim39, Trim47, Trim54, Trim55, Trim56, Trim69, Trim8, Triobp, Trip10, Trip12, Trip13, Trip6, Trmt1, Trmt10a, Trmt2b, Trmt6, Trnau1ap, Trp53bp1, Trp53inp1, Trpc4ap, Trps1, Trpv2, Trub1, Trub2, Tsc1, Tsc2, Tsc22d1, Tsc22d3, Tsc22d4, Tsen54 (PMID 17562736)
- Tsfm, Tsg101, Tsga10ip, Tshz1, Tspan1, Tspan12, Tspan17, Tspan3, Tspan4, Tspan5, Tspan7, Tspan9, Tspo, Tspoap1, Tspyl4, Tssc4, Tssk5, Tssk6, Tst, Ttbk2, Ttc13, Ttc19, Ttc23, Ttc32, Ttc38, Ttc39a, Ttc39b, Ttc39c, Ttc4, Ttc7, Ttc7b, Ttc8, Ttc9, Ttc9b, Ttl, Ttll10, Ttll12, Ttll5, Ttn, Ttpal, Ttr, Ttyh1, Tuba1a, Tuba3a, Tuba8, Tuba-rs1, Tubb3, Tubb4a, Tubb4b, Tubb5, Tubb6, Tubd1, Tubg2, Tufm, Tuft1, Tulp3, Tusc2, Tut1, Twf1, Twf2, Txlna, Txlnb, Txn1, Txn2, Txndc11, Txndc15, Txndc5, Txndc9, Txnip, Txnl1, Txnl4a, Txnrd1, Txnrd2, Tymp, Tyms, Tyrobp, Tysnd1, Tyw1, Uaca, Uap1l1, Ubac1, Ubald1, Ubald2, Ubap1, Ubap2, Ubash3b, Ubb, Ube2a, Ube2b, Ube2d2a, Ube2d3, Ube2e1, Ube2e2, Ube2g2, Ube2h, Ube2i, Ube2j1, Ube2j2, Ube2m, Ube2n, Ube2o, Ube2q1, Ube2s, Ube2t, Ube2v1, Ube2v2, Ube2z, Ube3a, Ube4a, Ube4b, Ubfd1, Ubiad1, Ublcp1, Ubn1, Ubr2, Ubr3, Ubr4, Ubtd1, Ubtf, Ubxn1, Ubxn2b, Ubxn6, Ubxn8, Uchl1, Uck2, Ucp2, Ufd1, Ufm1, Ufsp1, Ufsp2, Ugcg, Ugdh, Ugt1a1, Ugt2a1, Ugt2a3, Ugt2b1, Ugt2b34, Ugt2b35, Ugt3a1, Ugt3a2, Uimc1, Ulk1, Ulk2, Ulk3, Umod, Unc119, Unc13d, Unc45a, Unc45b, Unc50 (PMID 17562736)
- Unc5b, Unc93b1, Ung, Unk, Unkl, Uox, Upf2, Upf3a, Upk1a, Upp2, Uqcc1, Uqcr11, Uqcrc2, Urb1, Uroc1, Urod, Uros, Ushbp1, Uso1, Usp1, Usp10, Usp11, Usp19, Usp2, Usp22, Usp28, Usp3, Usp36, Usp39, Usp4, Usp42, Usp49, Usp5, Usp54, Usp6nl, Usp8, Uspl1, Utp20, Utp4, Utrn, Uts2, Uts2r, Uvrag, Vamp2, Vamp3, Vamp5, Vangl1, Vapa, Vapb, Vars1, Vash1, Vasp, Vat1, Vav1, Vav2, Vcam1, Vcf1, Vcp, Vdac2, Vegfa, Vegfc, Vhl, Vill, Vim, Vipr1, Vkorc1, Vmn1r239-ps, Vmn1r46, Vmn1r47, Vnn3, Vpreb3, Vps11, Vps13a, Vps16, Vps18, Vps25, Vps26c, Vps28, Vps33a, Vps37b, Vps37c, Vps45, Vps4a, Vps4b, Vps54, Vrk3, Vsig4, Vti1b, Vwa1, Vwa5a, Vwce, Vwf, Wap, Wars1, Was, Wasf1, Wasf2, Wasf3, Washc3, Wbp1, Wbp1l, Wbp4, Wdfy1, Wdfy3, Wdr1, Wdr12, Wdr18, Wdr19, Wdr20rt, Wdr25, Wdr26, Wdr3, Wdr36, Wdr43, Wdr44, Wdr45, Wdr45b, Wdr46, Wdr48, Wdr53, Wdr59, Wdr73, Wdr74, Wdr75, Wdr82, Wdr90, Wfdc1, Wfdc15b, Wfdc18, Wfs1, Whrn, Wipf1, Wipf3, Wipi2, Wiz, Wnk4, Wnt1, Wnt11, Wnt16, Wnt2, Wnt5b, Wrnip1, Wsb1, Wscd1, Wtap, Wwp1, Wwp2, Wwtr1, Xbp1, Xcr1 (PMID 17562736)
- Xkr8, Xlr3c, Xpa, Xpnpep1, Xpo1, Xpo4, Xpo6, Xrcc3, Xrcc5, Xrcc6, Xrn2, Xylb, Xylt1, Yars1, Yars2, Ybx1, Ybx3, Yes1, Yif1b, Yipf2, Yju2b, Ykt6, Yod1, Ythdc1, Ythdf2, Ywhae, Ywhag, Ywhah, Yy1, Zap70, Zbed4, Zbp1, Zbtb12, Zbtb16, Zbtb17, Zbtb18, Zbtb20, Zbtb21, Zbtb25, Zbtb40, Zbtb41, Zbtb49, Zbtb5, Zbtb7b, Zbtb8os, Zc2hc1b, Zc3h11a, Zc3h12a, Zc3h12d, Zc3h13, Zc3h7a, Zc3h8, Zc3hav1l, Zc3hc1, Zcchc10, Zcchc17, Zcchc18, Zcchc24, Zcchc4, Zdhhc13, Zdhhc16, Zdhhc20, Zdhhc21, Zdhhc24, Zdhhc3, Zdhhc8, Zeb2, Zfand1, Zfand2a, Zfand2b, Zfand3, Zfand4, Zfand5, Zfand6, Zfp106, Zfp120, Zbtb35, Zfp143, Zfp148, Zfp157, Zfp189, Zfp207, Zfp212, Zfp235, Zfp236, Zfp273, Zfp275, Zfp276, Zfp280b, Zfp281, Zfp282, Zfp318, Zfp322a, Noazfp, Zfp354a, Zfp354b, Zfp383, Zfp385a, Zfp414, Zfp418, Zfp423, Zfp428, Zfp429, Zfp433, Zfp438, Zfp451, Zfp467, Zfp511, Zfp513, Zfp524, Zfp536, Zfp558, Zfp58, Zfp580, Zfp592, Zfp593, Zfp612, Zfp623, Zfp637, Zfp638, Zfp64, Zfp653, Zfp655, Zfp672, Zfp687, Zfp688, Zfp7, Zfp706, Zfp707, Zfp710, Zfp74, Zfp768, Zfp770, Zfp771, Zfp775, Zfp777, Zfp787, Zfp799, Zfp819, Zfp821, Zfp84, Zfp9, Zfp90, Zfp91, Zfp93, Zfpl1, Zfpm1, Zfpm2, Zftraf1, Zfy1 (PMID 17562736)
- Zfyve1, Zfyve16, Zfyve19, Zfyve21, Zfyve27, Zic2, Zic3, Zic5, Zkscan14, Zkscan17, Zkscan3, Zkscan6, Zmat1, Zmat2, Zmat3, Zmpste24, Zmym1, Zmym3, Zmym5, Zmynd15, Zmynd19, Znhit1, Znhit2, Znrd2, Zp3, Zpbp2, Zranb2, Zranb3, Zswim4, Zswim6, Zswim7, Zwint, Zxdb, Zyx, Zzz3 (PMID 17562736)
- Acaa1a, Alas1, Alas2, Amd2, Atf3, Atf4, Bcl6, Btg1, Ccn2, Ccng2, Cd74, Cdkn1a, Chka, Clk1, Cxcl1, Cyp2a5, Cyp3a11, Cyp3a16, Ddit3, Dnajb1, Dusp1, Egr1, Eif1, Ell2, Ephx1, Errfi1, Fos, Foxa2, G6pc1, Gadd45a, Gadd45g, Gclc, Hba-a1, Hbb-b2, Herpud1, Hmox1, Hsd3b5, Hspa1b, Hspa5, Hspa8, Hsph1, Ier2, Ifrd1, Igfbp1, Igfbp2, Inmt, Jun, Junb, Jund, Me1, Mknk2, Mt2, Myc, Orm2, Pcna, Pip4k2c, Ppp1r3c, Rps27a, Scd1, Selenbp1, Serpina3n, Sqstm1, Tff3, Tubb2a, Ubc, Zfp36, Zfp36l1 (PMID 15606129)
- Mir101b, Mir122, Mir1224, Mir130a, Mir15a, Mir192, Mir193a, Mir21a, Mir29a, Mir29c, Mir30a, Mir483, Mir710, Mir711 (PMID 19246379)
- Cyp7a1, Hexa, Hmgcr, Vldlr (PMID 15030884)
- Lig4, Nhej1, Prkdc, Xrcc4 (PMID 29540258)

Acetaminophen results in increased expression of mRNA:
- Abcd2, Acly, Acnat2, Actn1, Afp, Agfg1, Ak4, Akr1c18, Alcam, Angptl8, Anxa3, Anxa4, Anxa5, Apcs, Arfgap3, Arhgdia, Ate1, Atp1a1, Cap1, Capn2, Cd151, Cd2ap, Cd63, Cdh17, Chka, Clptm1l, Copz1, Coq8b, Cyp51, Ddost, Derl3, Dhcr7, Dhrs9, Dnajb11, Dnajc10, Dnajc12, Dusp5, Elovl7, F11, Fads3, Fdft1, Fdps, Fgl1, Fkbp11, Fndc3b, Frk, G6pdx, Gimd1, Gla, Gmppa, Golm1, Grk5, Hmgcs1, Hyou1, Id1, Idi1, Ifi27l2b, Il1r1, Il22ra1, Iqgap1, Jpt2, Klf6, Lect2, Ly6d, Ly96, Mcm6, Mir101c, Mmp14, Mpeg1, Mpp1, Mrap, Msmo1, Mtmr11, Muc17, Mvd, Mvk, Myh9, Myo1c, Nrg4, Nrn1, Nsdhl, Nucb2, Ostc, Papss1, Pcsk9, Pdia6, Pgd, Pklr, Pmvk, Ppib, Prelid2, Prg4, Pvr, Rab4a, Rdh11, Rpn1, Rras, Sdf2l1, Septin11, Serpina7, Slc10a2, Slc25a24, Slc35b1, Slc41a2, Spcs2, Spcs2-ps, Spcs3, Sqle, Srd5a2, Srxn1, Ssr1, Ssr2, Stard4, Stt3a, Sult1e1, Sytl5, Tagln, Tk2, Tm6sf2, Tmed3, Tmem176a, Tmem258, Tmem43, Tnc, Tnfrsf22, Tnfrsf23, Tram1, Ttll12, Tuba4a, Tubb4b-ps1, Tubb5, Txndc5, Vim, Wdr1 (PMID 29246445)
- Adss2, Aimp1, Aoc1, Apbb2, Arih1, Astn1, Basp1, Bcl2l13, Bnip3l, Ccdc93, Ccl12, Ccl27a, Cldn8, Clvs1, Cmtr1, Cntnap1, Copb2, Creb1, Csnk1d, Ctla2b, Cyp1a1, Dapk2, Dnase1, Dock9, Dtymk, Eif1a, Eif4g1, Erbb3, Fbxo3, Fcgr3, Flna, Fstl1, Gast, Gata6, Grik5, Gtf2b, Hax1, Hipk1, Hltf, Hnrnpm, Homer3, Hpvc1, Ifi27, Ift88, Igf1, Igfbp1, Igh-VJ558, Il18, Il1rl1, Il4i1, Insig1, Irag2, Itga4, Kmt5c, Lbp, Lypla1, Lyrm2, Marco, Mb, Mfsd1, Myf6, Myh2, Myh6, Myo1b, Myo1e, Naca, Ncam2, Nfatc1, Pam16, Pde6g, Pou2f1, Ppat, Psmd11, Pspc1, Rab9, Rimklb, Rpf2, Rtkn, S1pr4, Sacm1l, Slc12a4, Slc1a4, Slc6a15, Smap1, Snhg11, Sowaha, Sox18, Taok3, Tax1bp3, Tomm34, Trhr, Trmt1, Twist1, Unc13b, Vamp7, Xpnpep1, Zfp746 (PMID 17585979)
- Actg1, Adamts1, Adm, Apoa4, Atf3, Atf4, Bcl2l1, Btg2, Ccn1, Ccn2, Cd93, Cdkn1a, Clk1, Col4a1, Ctla2a, Ddit3, Ddx6, Dnajb1, Dusp1, Fmo1, Fosb, Gadd45a, Gas2, Gpam, Hmox1, Hspa1b, Hspa4, Hspb1, Hspe1, Hsph1, Ier2, Ifrd1, Klf4, Loricrin, Lss, Mark2, Mt2, Myc, Ndrg1, Nfil3, Nid1, Nr4a1, Plscr1, Ppp1r15a, Procr, Rcan1, Rps27a, Serpine1, Socs2, Sqstm1, Tm4sf1, Ubc, Vcam1, Vegfa, Zfand2a, Zfand5 (PMID 11264010)
- Acta2, Akap12, Anxa1, Asns, Bag3, Birc6, Btg3, Camp, Cbr3, Ccl7, Cd14, Cdc6, Chia1, Chil3, Cln8, Ctsj, Hbegf, Dusp14, Dusp4, Dusp6, Dusp8, Epha2, Ern1, F13a1, Fosl1, Foxo3, Gdf15, Gsta1, Gsta2, HSP68, Map3k14, Mapk6, Mcl1, Mmp12, Mmp8, Mpo, Pfkfb3, Pglyrp1, S100a6, S100a8, Sprr1a, Sprr1b, Tnfrsf12a, Ubqln1 (PMID 18544908)
- Ace, Adamts4, Cd44, Csf1r, Cxcl14, Cxcr4, Gab2, Il34, Itga2, Kif14, Meltf, Mmp23, Nupr1, Pdgfrb, Prtn3, Scg2, Serpinh1, Stap1, Vav1 (PMID 34724096)
- Bax, Bcl2, Casp1, Casp12, Cdh5, Fadd, Fasl, H3f3b, Hspd1, Lig1, Lta, Nqo1, Ogg1, Polr2k, Rela, Tnfrsf1a, Tnfrsf1b, Ung, Xpa (PMID 12540782)
- Mir101b, Mir107, Mir122, Mir148a, Mir192, Mir207, Mir22, Mir27b, Mir29a, Mir30e, Mir328, Mir466g, Mir468, Mir669c, Mir672, Mir709, Mir721 (PMID 19246379)
- Cd68, Cemip2, Csf2rb2, Ddx39a, Il6st, Ipo4, Map3k6, Nus1, Osmr, Pex1, Psme3, Skil, Slc39a6 (PMID 19420014)
- Ak1, Apaf1, Capn5, Egr1, Map2k5, Mxd1, Smad3, Stat3, Tcea1, Tnf, Zfp36 (PMID 11752693)
- Ahsg, Alb, Apoa2, Apoe, Mir193a, Mir2137, Mir34c, Mup19 (PMID 23358195)
- Dnaja1, Hsp90aa1, Hsp90ab1, Hsp90b1, Hspa1a, Hspa8, Ptgs2 (PMID 11743745)
- Ccl2, Ccl3, Cxcl10, Cxcl9, Fas, Icam1 (PMID 12153990)
- Il11, Il1a, Il1b, Il6, Nos2, Tgfb1 (PMID 11826401)
- Anxa2, Fmo3, Gpnmb, Rrm2, S100a11 (PMID 24126418)
- Abcc1, Abcc2, Abcc3, Abcc4 (PMID 15496496)
- Casp3, Jag1, Mki67, Notch2 (PMID 38657942)
- Cat, Cbs, Gclm, Gss (PMID 25499718)
- Ccnd1, Cyp1a2, Cyp2e1, Junb (PMID 12958197)
- Col1a1, Col3a1, Mmp2, Timp1 (PMID 28286204)
- Fgf2, Flt1, Hgf, Pecam1 (PMID 21135413)
- Ager, Nlrp3, S100a9 (PMID 24747151)
- Arg1, Il12a, Il33 (PMID 33887374)
- Ccl20, Lgals3, Slc3a2 (PMID 22461450)
- Fga, Fgb, Fgg (PMID 25265579)
- Fos, Gclc, Jun (PMID 10915739)
- Gpx1, Sirt1, Sod2 (PMID 31077331)
- Map1lc3a, Map1lc3b, Smad7 (PMID 37179516)
- Acox1, Cyp4a10 (PMID 33271250)
- Ccr2, Il12b (PMID 22575169)
- Cxcl1, Cxcl2 (PMID 10774834)
- Cxcl15, Ifng (PMID 12051698)
- Cxcr2, Ptges (PMID 31444509)
- Elovl6, Pnpla2 (PMID 26522476)
- Gja1, Gjb2 (PMID 26912412)
- Gpx2, Prdx3 (PMID 34390818)
- Il10, Mmp9 (PMID 12392966)
- Lif, Osm (PMID 12705907)
- Mdm2, Plk3 (PMID 26056430)
- Panx1, Pycard (PMID 27826632)
- Acsl4 (PMID 34401974)
- Amotl2 (PMID 34546377)
- Bmp6 (PMID 39827450)
- Btc (PMID 29174983)
- Ccl5 (PMID 15578514)
- Cd163 (PMID 39617257)
- Col1a2 (PMID 29355602)
- Csf2 (PMID 20363829)
- Cybb (PMID 19739265)
- Cyp3a11 (PMID 14978233)
- Epo (PMID 22610607)
- Fgf21 (PMID 28088388)
- Gadd45b (PMID 15618236)
- Gadd45g (PMID 29540258)
- Gsr (PMID 29325178)
- Havcr1 (PMID 30099449)
- Hif1a (PMID 34890640)
- Ikbkb (PMID 37458150)
- Ikbke (PMID 31697998)
- Kit (PMID 18467506)
- Kitl (PMID 12594235)
- Lcn2 (PMID 20100502)
- MIR151A (PMID 26489516)
- Mt1 (PMID 15606129)
- Nfe2l2 (PMID 11287661)
- Nfkb1 (PMID 30273691)
- Ngf (PMID 23472850)
- P2rx1 (PMID 37046119)
- Parp2 (PMID 34219507)
- Plod2 (PMID 15997088)
- Scgb1a1 (PMID 15030884)
- Sele (PMID 14557383)
- Slc14a2 (PMID 26176337)
- Socs3 (PMID 20123758)

Acetaminophen results in decreased expression of mRNA:
- Aadat, Abcb4, Acaa1a, Acaa1b, Acot1, Acsf2, Acss3, Afmid, Agxt, Alas2, Aldh3a2, Aox3, Asgr2, Asl, Bhmt, Bhmt-ps1, C1ra, C1rb, C1s1, C1s2, C2, C6, C9, Ca3, Ccs, Cebpa, Ces1d, Ces1e, Ces1f, Ces1g, Ces3a, Ces3b, Cfhr1, Cib3, Cisd1, Clec2d, Cmbl, Cth, Cxcl9, Cyp27a1, Cyp2c23, Cyp2c54, Cyp2c69, Cyp2f2, Cyp2j5, Cyp3a25, Cyp3a57, Cyp3a59, Cyp4a12b, Cyp4a31, Cyp4a32, Cyp4f14, Cyp4f17, Dcxr, Decr2, Deptor, Dhdh, Dhrs3, Dio1, Dpyd, Eci1, Ehhadh, Elovl3, Ephx2, Erbb3, Etnppl, F13b, Fbp1, Fbxo21, Fxyd1, G6pc1, Glns-ps1, Gnmt, Gpcpd1, Gpld1, Hacl1, Hgd, Hpd, Hsd17b10, Hsd17b11, Hsd3b3, Hspa13, Igfals, Igfbp2, Isoc2a, Khk, Lepr, Lipc, Lpin1, Mbl2, Mir7667, Otc, Papss2, Paqr9, Pdk4, Pdpr, Pnpla2, Ppm1k, Pygl, Rab30, Rarres1, Rdh16, Rnf125, Sardh, Scarna6, Slc10a5, Slc25a47, Slc27a2, Slc27a5, Slc47a1, Sugct, Sult2a8, Tmem254, Ttc39c, Ugt2a3, Ugt2b34, Ugt3a1, Ugt3a2, Vnn1 (PMID 29246445)
- Abhd14a, Acsm2, Ada, Adar, Adrb3, Amd1, Amd2, Aqp4, Arcn1, Arxes2, Atf4, Bcas3, Bcl6b, Bpgm, Btg2, Ca14, Ccni, Cd86, Chrna1, Col17a1, Col2a1, Cpt2, Crkl, Crygd, Cst7, Cyp2s1, Dazl, Ddx6, Dnah8, Dsg2, Fhl1, Fos, Gfi1b, Glb1l, Gnpat, Gnrhr, H2-DMb1, Hps4, Hsd11b2, Htr1f, Htra1, Id2, Ifna11, Igkv15-103, Il12rb2, Inmt, Junb, Kcna4, Kcnj15, Kifc2, Klf5, Limk2, Lyz1, Madcam1, Matk, Med12l, Met, Miip, Msh6, Myc, Mycn, Nfic, Npy, Nr5a2, Ntan1, Pak2, Pcdh7, Phf12, Phlda1, Pole2, Polg2, Polrmt, Pou5f1, Ppm1m, Prdx2, Prph2, Ptafr, Ptgdr, Raet1e, Rasd1, Rcvrn, Recql, Recql5, Resp18, Rrh, Rsrc2, Serpinb5, Slc38a10, Slc4a1, Sncg, Snrk, Srsf5, Suv39h2, Syn2, Tank, Tbc1d10a, Tbce, Tcrb-J, Tdo2, Tfpi, Thbs1, Thrsp, Timm10b, Tmem150a, Tmsb4x, Tnfrsf18, Tnni1, Urm1, Vdac1, Zfp326, Zfp36l1, Zfp799 (PMID 17585979)
- Apol7a, B4galt1, Birc5, Blm, Brca1, Btnl10, Bub1, Ccna2, Ccnb1, Ccnb2, Ccne2, Cdca3, Cdr2, Cenpk, Cldn13, Cmpk2, Ctse, Cyth4, Dut, Epor, Ezh2, Gmnn, Gypa, Hmgb2, Icam4, Incenp, Insm1, Isg20, Kif20a, Klf1, Lig1, Lyz2, Metap2, Mki67, Mybl2, Myh10, Ncapg, Nek2, Nudt4, Orc6, Pbk, Pola1, Prim2, Rrm1, Rrm2, Septin8, Sh3yl1, Slbp, Snca, Tacc3, Trim10, Usp15 (PMID 17942131)
- Akr1d1, Anp32a, Apc, Baat, Bbox1, Bcat1, Cldn3, Cnmd, Cyp2g1, Cyp3a16, Cyp4a10, Cyp4a12a, Cyp4a14, Cyp7a1, Cyp7b1, Cyp8b1, Dbp, Fgf4, Fgfr3, Fmo3, G0s2, Gys2, Hal, Igfbp5, Inhbe, Itpka, Lrp4, Mov10, Myo18b, Nat2, Neurod4, Nkx2-5, Pde6c, Per3, Pfkfb1, Plpp3, Ppp1r14a, Prlr, Psmb10, Rbl2, Retnla, Rgs12, Rhbg, Selenom, Shpk, Slc1a2, Slc25a13, Slc2a3, Socs2, Tbx21, Usp2 (PMID 18544908)
- Add1, Akr1c6, Azin1, Ccl9, Fdft1, Hpgd, Hsd3b2, Hsd3b5, Oat, Orm2, Rgs16, Saa4, Serpina6, Slc2a2, Tfpi2 (PMID 11264010)
- Mir133b, Mir205, Mir212, Mir23a, Mir451a, Mir486, Mir487b, Mir712, Mir721, Mirlet7b, Mirlet7g (PMID 19246379)
- Bmp15, Cyp11a1, Cyp19a1, Figla, Gdf9, Hes1, Jag2, Nobox, Pcna, Star (PMID 38657942)
- Atosa, Cdc14b, Emc9, L2hgdh, Lgr5, Mcm10, Mlxipl, Tlcd1 (PMID 19420014)
- Cd34, Ctnnb1, Nfatc1, Oscar, Pecam1, Traf6, Vegfa, Wnt3a (PMID 37741353)
- Abcb11, Abcc2, Abcc3, Nr1i2, NR1I4, Slco1b2, Ugt1a9 (PMID 39947258)
- Gsta1, Gsta3, Gstm1, Gstm2, Gstm3, Gstm4, Gstp1 (PMID 16611625)
- Ifng, Mir122, Pdcd4, Pink1, Prkn, Pten, Wnt5a (PMID 37179516)
- Bcl2, Bcl2l1, Casp9, Grb2, Hmgb1, Nqo1 (PMID 34219507)
- Egfr, Gpd2, Hmgcs2, Olig1, Pdilt, Retsat (PMID 24126418)
- Ugt1a1, Ugt1a10, Ugt1a6a, Ugt2b1 (PMID 23333575)
- Bmp6, Hamp, Smad4 (PMID 22610607)
- Cd44, Mir292, Mir672 (PMID 23358195)
- Cyp1a2, Cyp2e1, Cyp3a11 (PMID 15576447)
- Gclc, Gclm, Hmox1 (PMID 25818464)
- Gpx4, Smpd1, TAZ (PMID 34401974)
- Slc10a1, Slco1a1, Slco1a4 (PMID 15496496)
- Sult1a1, Sult2a1, Ugt1a6a (PMID 26772156)
- Agtr1a, Gabbr1 (PMID 11752693)
- Alox15, Sod1 (PMID 20100502)
- Atp5f1c, Lpl (PMID 15030884)
- Prdx4, Prdx5 (PMID 34390818)
- Sod2, Sod3 (PMID 30099449)
- Ccna1 (PMID 12958197)
- Cish (PMID 15618236)
- Gjb1 (PMID 26912412)
- Gpx1 (PMID 19799668)
- Il6 (PMID 21135413)
- Mir382 (PMID 26489516)
- Nfe2l2 (PMID 30273691)
- Nos2 (PMID 10860828)
- Nr0b2 (PMID 29943110)
- Nr1i3 (PMID 25949234)
- Ppara (PMID 25689681)
- Pparg (PMID 38180883)
- Scd1 (PMID 39952301)
- Nr0b2 (PMID 37792503)
- Socs3 (PMID 39032760)
- Tlr5 (PMID 33571619)

Acetaminophen results in increased expression of protein:
- Abat, Acaa2, Acadl, Acadm, Acox1, Aldh2, Atp5f1a, Atp5f1b, Atp5f1d, Atp5f1e, Atp5pd, Atp5pf, Atp5po, Cox17, Cox6a1, Cox6b1, Cox8a, Dld, Hadh, Hmgcs2, Ivd, Ndufa6, Ndufa8, Ndufa9, Ndufv3, Pcca, Rps27a, Sdha, Slc25a4, Slc25a5, Sod2, Ubb, Ubc, Uqcrc1, Uqcrc2, Uqcrh, Vdac1 (PMID 21329376)
- Ccnb1, Chek1, Fosl1, Hells, Mcm3, Pik3r5, Rad51ap1, Stmn1, Tfrc (PMID 20025956)
- Flt1, Flt4, Kdr, Nos3, Pecam1, Vegfa (PMID 16565415)
- Acat1, Bdh1, Got2, Hspa9, Otc (PMID 11752693)
- Bax, Casp3, Casp8, Fasl (PMID 12540782)
- Ccl2, Ccl7, Ccr2, Cd68 (PMID 11981759)
- Il16, Rhoa, Rock1, Rock2 (PMID 34078832)
- Pink1, Ppargc1a, Prkn, Tfam (PMID 33271250)
- Abcc2, Abcc3, Abcc4 (PMID 16177239)
- Acta2, Bmp2, Tgfb1 (PMID 28286204)
- Adgre1, Il17a, Il23a (PMID 28435131)
- Bak1, Coro1a, Krt18 (PMID 22939915)
- Cxcl1, Cxcl2, Tnf (PMID 10774834)
- Cyp1a2, Cyp2e1, Cyp3a11 (PMID 19002106)
- Dnm1l, Nrf1, Tomm20 (PMID 28827156)
- Il10, Il13, Il4 (PMID 11826401)
- Myd88, Tlr3, Tlr4 (PMID 26079055)
- Abcc1, Nqo1 (PMID 17935745)
- Bcl2, Cdkn1a (PMID 25319358)
- Becn1, Il33 (PMID 33887374)
- Birc5, Ptgs2 (PMID 20100502)
- Brca1, Trp53bp1 (PMID 29540258)
- Capn1, Capn2 (PMID 35713544)
- Cst3, Lcn2 (PMID 30099449)
- Cx3cl1, Il12b (PMID 29246445)
- Cxcl10, Cxcr3 (PMID 11739529)
- Cxcl14, Cxcr2 (PMID 34724096)
- Cybb, Nox4 (PMID 27866976)
- Ddit3, Fas (PMID 14747384)
- Gsr, Mpo (PMID 20933533)
- Hmox1, Hspb1 (PMID 12051698)
- Il6, Spp1 (PMID 17439248)
- Pycard, Sod1 (PMID 39617257)
- Ripk1, Ripk3 (PMID 24440347)
- Afp (PMID 70250)
- Aifm1 (PMID 31809757)
- Arg1 (PMID 30375433)
- Bag3 (PMID 29174983)
- Bcl2l1 (PMID 25743375)
- Bid (PMID 20355050)
- Bmp6 (PMID 39827450)
- C3 (PMID 22319198)
- Casp1 (PMID 32040233)
- Ccl3 (PMID 14557383)
- Ccnd1 (PMID 12958197)
- Cdk4 (PMID 28123000)
- Chuk (PMID 33021112)
- Crp (PMID 19799668)
- Csnk2a1 (PMID 19679878)
- Ctsd (PMID 8794998)
- Endog (PMID 36928416)
- F3 (PMID 27720869)
- Fmo3 (PMID 25193093)
- Gclc (PMID 10915739)
- Gclm (PMID 18468992)
- Got1 (PMID 39947258)
- Gpt (PMID 15669031)
- Hif1a (PMID 16530163)
- Hspa1a (PMID 15010265)
- Hspa5 (PMID 31524377)
- Ifng (PMID 17185352)
- Il18 (PMID 20102673)
- Il1b (PMID 16081117)
- Jun (PMID 20363829)
- Keap1 (PMID 33949241)
- Kit (PMID 18467506)
- Klf6 (PMID 38614205)
- Lgals3 (PMID 22461450)
- Marco (PMID 40117216)
- Mcl1 (PMID 25752611)
- Mmp9 (PMID 21135413)
- Nfe2l2 (PMID 29331651)
- Nlrp3 (PMID 31444509)
- Nos2 (PMID 12392966)
- P2rx1 (PMID 37046119)
- P4hb (PMID 38042273)
- Pcna (PMID 18469330)
- Ptgs1 (PMID 26522476)
- Ptprc (PMID 26969520)
- Rela (PMID 29697884)
- Serpine1 (PMID 17654741)
- Sh3bp5 (PMID 27773698)
- Sirt1 (PMID 31077331)
- Socs3 (PMID 39032760)
- Sqstm1 (PMID 37107324)
- Srxn1 (PMID 27358234)
- Stat1 (PMID 18835260)
- Sult2a1 (PMID 23308384)
- Tnfrsf1a (PMID 22575169)
- Trp53 (PMID 11461765)

Acetaminophen results in decreased expression of protein:
- Abhd14b, Fbp1, Gpd1, Hebp1, Mdh1, Pbld2, Pnp, Ppa1, Prdx1, Rgn, Rpsa-ps10, Sord, Suox (PMID 22939915)
- Acaa2, Atp5f1a, Ech1, Hspd1, Hspe1, Prdx3 (PMID 11752693)
- Abcb1a, Abcc4, Gsta1 (PMID 36073954)
- Cyp1a2, Cyp2e1, Cyp3a11 (PMID 15576447)
- Cyp2c54, Cyp2d9, Mgst1 (PMID 21329376)
- Akr7a5, Chac2 (PMID 35166444)
- Ccnd1, Pcna (PMID 25956474)
- Cd63, Tsg101 (PMID 30375433)
- Ddx4, Star (PMID 38657942)
- Gjb1, Gjb2 (PMID 26912412)
- Gpt, Sesn2 (PMID 28209544)
- Pdcd4, Pten (PMID 37179516)
- Adgre1 (PMID 22575169)
- Alb (PMID 31967706)
- Bcl2 (PMID 18467506)
- Bcl2l1 (PMID 11461765)
- C3 (PMID 22319198)
- Cat (PMID 18047802)
- Cav1 (PMID 20100502)
- Cdk4 (PMID 25319358)
- Egfr (PMID 15618236)
- Gsr (PMID 26265018)
- Kitl (PMID 12594235)
- Mcl1 (PMID 25752611)
- Nampt (PMID 33949241)
- Nfe2l2 (PMID 31697998)
- Nos2 (PMID 10860828)
- Pgf (PMID 39032760)
- Sod1 (PMID 31132129)
- Sod2 (PMID 30099449)
- Sqstm1 (PMID 33271250)

Acetaminophen results in increased secretion of protein:
- Abhd14b, Aldob, Arg1, Calml3, Ca3, Ddt, Fabp1, Fah, Hbb-b2, Hbb-bt, Park7, Ppia, Ppic, Prdx5, Qdpr, Rgn, Sec14l2, Sod1, Tpi1 (PMID 24038040)
- Ccl2, Il1b, Il6 (PMID 26079055)
- Btc, Il10 (PMID 29174983)
- Got1, Gpt (PMID 35166444)
- Bmp6 (PMID 39827450)
- Crp (PMID 27866976)
- Cxcl1 (PMID 20720158)
- Cxcl14 (PMID 38614205)
- Cxcl2 (PMID 33370591)
- CXCL8 (PMID 27161652)
- Hmgb1 (PMID 21513726)
- Tnf (PMID 18835260)

Acetaminophen results in increased activity of protein:
- Casp3, Casp9 (PMID 11343246)
- Cat, Mmp2 (PMID 27989599)
- Cyp2e1, Ppara (PMID 19256530)
- H6pd, Nos2 (PMID 12547406)
- Cth (PMID 25499718)
- CYP3A5 (PMID 35948136)
- Got1 (PMID 36126895)
- Gpt (PMID 21908766)
- Hras (PMID 19739265)
- Map3k5 (PMID 18700144)
- Mpo (PMID 15669031)
- Nfe2l2 (PMID 17002867)
- Parp1 (PMID 15601672)
- Ptgs2 (PMID 21277885)
- Sord (PMID 8742320)
- Stat3 (PMID 34726736)

Acetaminophen results in increased phosphorylation of protein:
- Eif2s1, Mapk8, Mapk9 (PMID 19931551)
- Mapk1, Mapk3, Raf1 (PMID 27720869)
- Gsk3b, Map2k4 (PMID 22687999)
- Ikbke, Tbk1 (PMID 31697998)
- Rela, Stat3 (PMID 25265579)
- Akt1 (PMID 25752611)
- Jun (PMID 20363829)
- Rb1 (PMID 28123000)
- Smad3 (PMID 31132129)

Acetaminophen results in decreased activity of protein:
- Gsr, Sod1, Sod2 (PMID 22683606)
- Gpx1, Ugt1a6a (PMID 16831125)
- Txnrd1, Txnrd2 (PMID 24661219)
- Cat (PMID 19799668)
- CYP2C8 (PMID 35948136)
- Cyp2e1 (PMID 26772156)
- F8 (PMID 12730105)
- Gclc (PMID 10915739)
- Ppara (PMID 30203046)
- Rela (PMID 18835260)
- Stat5b (PMID 30114225)

Acetaminophen affects the localization of protein:
- Bax, Cycs, Diablo (PMID 17906064)
- Aifm1 (PMID 19931551)
- Ctnnb1 (PMID 19679878)
- Ddit3 (PMID 14747384)
- Egfr (PMID 28123000)
- Endog (PMID 20423716)
